multiple (part 1 of 2)
Organism: Homo sapiens
Source: Ramilowski location, location

Members (5297):
A1CF, A2M, A4GALT, AAAS, AADAC, AAGAB, AAK1, AAMP, AARS1, AATF, AATK, ABCA2, ABCA5, ABCA7, ABCB10, ABCB6, ABCB8, ABCB9, ABCC1, ABCC2, ABCC4, ABCC5, ABCD1, ABCD2, ABCD3, ABCD4, ABCE1, ABCF1, ABCF2, ABCG1, ABCG5, ABCG8, ABHD14B, ABI2, ABL1, ABL2, ABO, ABTB2, ACAA1, ACACA, ACACB, ACAD11, ACAP1, ACAP2, ACAT1, ACAT2, ACBD3, ACE, ACE2, ACER3
ACHE, ACIN1, ACKR3, ACLY, ACO1, ACOT2, ACOT7, ACOT8, ACOX1, ACP2, ACP3, ACP5, ACP6, ACRV1, ACSBG1, ACSL1, ACSL3, ACSL5, ACTA1, ACTA2, ACTB, ACTC1, ACTL6A, ACTN1, ACTN2, ACTN3, ACTN4, ACTR3, ACTR5, ACYP2, ADAM10, ADAM12, ADAM15, ADAM17, ADAM19, ADAM23, ADAM28, ADAM33, ADAM9, ADAMTS1, ADAMTS12, ADAMTSL4, ADAP1, ADAR, ADCY10, ADCY2, ADCY3, ADCY4, ADCY5, ADCY6
ADD1, ADD2, ADD3, ADGRA3, ADGRB1, ADGRE3, ADGRE5, ADGRG1, ADGRG2, ADH1B, ADH5, ADI1, ADIG, ADM, ADNP, ADORA1, ADORA2A, ADORA3, ADPRS, ADRA1A, ADRA1B, ADRA2A, ADRB2, ADRM1, AEBP1, AFDN, AFF4, AFG3L2, AFP, AGAP1, AGAP2, AGER, AGFG1, AGGF1, AGL, AGO2, AGPAT5, AGPS, AGR3, AGRN, AGRP, AGTPBP1, AGTRAP, AGXT, AHCTF1, AHCY, AHCYL1, AHR, AHRR, AHSA1
AICDA, AIF1, AIFM1, AIFM2, AIFM3, AIM2, AIMP1, AIMP2, AIP, AIPL1, AIRE, AJAP1, AJUBA, AK2, AKAP1, AKAP10, AKAP11, AKAP12, AKAP13, AKAP17A, AKAP3, AKAP6, AKAP8, AKAP8L, AKAP9, AKIRIN2, AKR1A1, AKR1B1, AKR1B10, AKT1, AKT2, AKT3, ALAS1, ALCAM, ALDH1A2, ALDH2, ALDH3A1, ALDH3A2, ALDH5A1, ALDH6A1, ALDH7A1, ALDOA, ALG1, ALG10, ALG11, ALG6, ALG9, ALKBH3, ALKBH4, ALKBH6
ALKBH7, ALKBH8, ALMS1, ALOX15B, ALOX5, ALOX5AP, ALPG, ALPI, ALPL, ALS2CL, ALYREF, AMACR, AMBN, AMBP, AMER1, AMFR, AMH, AMIGO2, AMPD2, ANAPC11, ANAPC16, ANG, ANK1, ANK2, ANKFY1, ANKRD1, ANKRD17, ANKRD2, ANKRD23, ANKRD37, ANKS1B, ANLN, ANO1, ANO5, ANO7, ANP32A, ANP32B, ANPEP, ANTXR1, ANTXR2, ANXA1, ANXA11, ANXA2, ANXA4, ANXA5, ANXA6, ANXA7, ANXA9, AOAH, AP1AR
AP1G1, AP1G2, AP1M1, AP1M2, AP3B1, AP3B2, AP3D1, AP3M1, AP3S1, AP3S2, AP4M1, AP5Z1, APAF1, APBA1, APBA2, APBA3, APBB1, APBB2, APBB3, APC, APC2, APCS, APEX1, APEX2, APH1A, API5, APLF, APLP1, APOA1, APOB, APOBEC1, APOBEC2, APOBEC3A, APOBEC3C, APOBEC3G, APOBEC3H, APOE, APOH, APOL3, APOM, APOO, APP, APPBP2, APPL1, APPL2, APTX, AQP2, AQP4, AQP7, AR
ARAF, ARAP1, ARCN1, ARF1, ARF3, ARF4, ARF5, ARF6, ARFGAP1, ARFGAP2, ARFGEF1, ARFGEF2, ARFIP1, ARFIP2, ARG1, ARHGAP1, ARHGAP17, ARHGAP21, ARHGAP4, ARHGDIB, ARHGDIG, ARHGEF11, ARHGEF2, ARHGEF6, ARID1A, ARID3A, ARID4B, ARIH1, ARIH2, ARK2N, ARL2, ARL2BP, ARL3, ARL4A, ARL4C, ARL4D, ARL6, ARL6IP1, ARL6IP4, ARL6IP5, ARMC10, ARMC12, ARMCX3, ARPC1A, ARPC1B, ARPC2, ARPC3, ARPC4, ARRB1, ARRB2
ARSA, ARSG, ARSI, ARV1, ASAH2, ASAP2, ASAP3, ASB8, ASCC1, ASCC3, ASCL1, ASF1B, ASGR1, ASGR2, ASIC1, ASPA, ASPH, ASPM, ASPSCR1, ASRGL1, ASS1, ASZ1, ATAD1, ATAD3A, ATCAY, ATE1, ATF2, ATF4, ATF5, ATF6, ATF6B, ATF7, ATG101, ATG14, ATG4B, ATG9A, ATL1, ATL2, ATL3, ATM, ATN1, ATOX1, ATP11A, ATP11B, ATP1A1, ATP1B3, ATP2A1, ATP2A2, ATP2A3, ATP2B1
ATP2B4, ATP2C1, ATP4A, ATP4B, ATP5F1A, ATP5F1B, ATP5F1D, ATP5F1E, ATP5IF1, ATP5MC2, ATP5MC3, ATP5ME, ATP5PD, ATP5PF, ATP6V0A1, ATP6V0A2, ATP6V0A4, ATP6V0C, ATP6V1A, ATP6V1B1, ATP6V1B2, ATP6V1E1, ATP7A, ATP7B, ATP8B1, ATRN, ATRX, ATXN1, ATXN2, ATXN2L, ATXN3, ATXN7, AUP1, AURKA, AURKB, AURKC, AVP, AXIN1, AXIN2, AXL, AZI2, AZU1, B3GALNT1, B3GALT1, B3GALT2, B3GALT6, B3GAT1, B3GAT3, B4GALNT1, B4GALNT2
B4GALNT3, B4GALT1, B4GALT3, B4GALT7, BAAT, BABAM1, BABAM2, BACE1, BACE2, BACH1, BACH2, BAD, BAG1, BAG2, BAG6, BAIAP2, BAK1, BANF1, BANF2, BAP1, BARD1, BASP1, BAX, BAZ1B, BBC3, BBOX1, BCAP31, BCAR1, BCAT1, BCAT2, BCL10, BCL11A, BCL2, BCL2A1, BCL2L1, BCL2L10, BCL2L11, BCL2L13, BCL2L14, BCL2L2, BCL3, BCL7C, BCL9L, BCLAF1, BCOR, BCR, BCS1L, BDH1, BDNF, BECN1
BEGAIN, BET1, BET1L, BEX1, BEX3, BICD2, BID, BIK, BIN1, BIN3, BIRC2, BIRC3, BIRC5, BIRC6, BIRC7, BIVM, BLID, BLMH, BLOC1S1, BLVRA, BLZF1, BMAL1, BMAL2, BMI1, BMP1, BMP5, BMPR1A, BNC1, BNIP1, BNIP3, BNIP3L, BOD1, BOD1L1, BOLL, BORA, BPTF, BPY2, BRCA1, BRCA2, BRD1, BRD2, BRD4, BRD7, BRIX1, BRMS1, BRPF1, BRSK1, BRSK2, BRWD1, BSCL2
BSG, BSN, BST2, BSX, BTBD1, BTBD2, BTC, BTK, BTN1A1, BTRC, BUB1, BUB1B, BUB3, BYSL, BZW1, C1D, C1QBP, C1QL1, C1QTNF6, C1orf52, C2CD5, C3, C6orf89, C8A, C9, C9orf72, C9orf78, CA10, CA2, CA3, CA4, CA6, CA9, CABIN1, CABLES1, CABP1, CABP2, CABP4, CABP7, CABYR, CACNA1B, CACNA1D, CACNB1, CACNB3, CACYBP, CAD, CADM1, CADPS2, CALB1, CALB2
CALCOCO1, CALCOCO2, CALCRL, CALD1, CALHM1, CALM1, CALM2, CALM3, CALML3, CALML6, CALN1, CALR, CALU, CALY, CAMK1D, CAMK2A, CAMK2D, CAMK2G, CAMK2N2, CAMK4, CAMKMT, CAMLG, CAMTA1, CAMTA2, CAND1, CANT1, CANX, CAP1, CAPG, CAPN1, CAPN10, CAPN3, CAPNS1, CAPRIN2, CARD19, CARD6, CARD8, CARF, CARHSP1, CARM1, CARS2, CASC3, CASK, CASP10, CASP14, CASP2, CASP3, CASP4, CASP6, CASP7
CASP8, CASP8AP2, CASP9, CASQ1, CAST, CASZ1, CAT, CAV2, CAV3, CAVIN1, CAVIN2, CBFA2T3, CBFB, CBL, CBLB, CBS, CBX1, CBX3, CBX5, CBY1, CC2D1A, CCAR2, CCDC110, CCDC50, CCDC6, CCDC62, CCDC78, CCDC85B, CCDC86, CCDC97, CCHCR1, CCL1, CCL11, CCL20, CCL27, CCL4, CCN2, CCN3, CCN5, CCNA1, CCNA2, CCNB1, CCNB2, CCND1, CCND2, CCND3, CCNDBP1, CCNF, CCNG2, CCNL1
CCNT1, CCNY, CCR2, CCS, CCT2, CCT3, CCT4, CCT7, CCT8, CD14, CD151, CD163, CD163L1, CD164, CD1C, CD1D, CD1E, CD200R1, CD207, CD209, CD22, CD274, CD2BP2, CD34, CD37, CD38, CD3E, CD40, CD40LG, CD44, CD55, CD58, CD59, CD63, CD68, CD70, CD74, CD79B, CD81, CD86, CD8A, CD8B, CDA, CDAN1, CDC14A, CDC25A, CDC25B, CDC25C, CDC34, CDC40
CDC42, CDC42EP1, CDC45, CDC5L, CDC6, CDC7, CDC73, CDCA3, CDCA5, CDCA7L, CDCA8, CDCP1, CDH1, CDH11, CDH13, CDH22, CDH24, CDH3, CDK1, CDK11A, CDK11B, CDK13, CDK14, CDK19, CDK2, CDK2AP1, CDK4, CDK5, CDK5R1, CDK5R2, CDK5RAP2, CDK6, CDK7, CDK9, CDKL1, CDKL2, CDKN1A, CDKN1B, CDKN2A, CDKN2C, CDKN2D, CDKN3, CDR2, CDS2, CDT1, CEACAM1, CEBPB, CEL, CELA1, CELF1
CELF2, CELF4, CELSR1, CENPE, CENPF, CENPL, CENPM, CENPU, CENPV, CEP131, CEP162, CEP164, CEP170, CEP290, CEP350, CEP72, CEP85, CEPT1, CERK, CERKL, CERS1, CERT1, CES1, CETN2, CFAP91, CFDP1, CFH, CFL1, CFL2, CFLAR, CFTR, CGA, CH25H, CHAF1B, CHAMP1, CHAT, CHCHD3, CHD1, CHD3, CHD4, CHD8, CHD9, CHEK1, CHEK2, CHERP, CHGA, CHGB, CHIA, CHIC2, CHID1
CHIT1, CHMP1A, CHMP1B, CHMP2A, CHMP3, CHMP4A, CHN2, CHODL, CHP2, CHRM2, CHRNA2, CHRNA5, CHRNA7, CHRNB3, CHRNB4, CHST2, CHST4, CHST9, CHSY1, CHSY3, CHUK, CIAO1, CIAO2B, CIAPIN1, CIB1, CIC, CIDEB, CIDEC, CIMAP1A, CIP2A, CIR1, CIRBP, CISD2, CIT, CITED1, CITED2, CITED4, CIZ1, CKAP4, CKAP5, CKM, CKMT2, CLASP1, CLASP2, CLC, CLCA1, CLCA2, CLCC1, CLCN3, CLCN5
CLCN6, CLCN7, CLCNKA, CLDN14, CLDN8, CLEC11A, CLEC2D, CLEC7A, CLGN, CLIC1, CLIC3, CLIC4, CLIC5, CLINT1, CLIP1, CLIP3, CLK1, CLK2, CLN3, CLN5, CLN6, CLN8, CLNS1A, CLSPN, CLSTN1, CLSTN2, CLSTN3, CLTA, CLTB, CLTC, CLU, CMAS, CMIP, CMPK1, CMTM8, CMTR1, CNBP, CNDP1, CNEP1R1, CNMD, CNN2, CNN3, CNNM1, CNNM4, CNOT1, CNOT10, CNOT11, CNOT2, CNOT3, CNOT4
CNOT6, CNOT6L, CNOT7, CNOT8, CNP, CNST, CNTF, COASY, COG1, COG2, COG3, COG4, COG5, COG7, COG8, COL21A1, COL23A1, COL26A1, COLEC10, COMMD1, COMMD5, COMMD6, COMT, COP1, COPA, COPB1, COPB2, COPE, COPG2, COPS2, COPS3, COPS4, COPS5, COPS6, COPS7A, COPS7B, COPS8, COPZ1, COPZ2, CORIN, CORO1A, CORO7, COX10, COX11, COX15, COX17, COX18, COX4I1, COX4I2, COX5B
COX7A1, COX7A2, COX7A2L, COX8A, CP, CPAP, CPB1, CPD, CPE, CPLX2, CPM, CPQ, CPS1, CPSF2, CPT1A, CPT1B, CPT1C, CR1L, CR2, CRABP2, CRADD, CRAT, CRB1, CRB2, CRBN, CREB3, CREB3L1, CREB3L2, CREB3L3, CREB3L4, CREBBP, CREG1, CREG2, CRELD1, CRH, CRIM1, CRIP2, CRISP3, CRK, CRKL, CRLF2, CRMP1, CRNKL1, CROCC, CRP, CRTC1, CRTC2, CRTC3, CRY1, CRY2
CRYAA, CRYAB, CRYZ, CS, CSDC2, CSE1L, CSF1, CSF2RA, CSF3R, CSK, CSNK1A1, CSNK1D, CSNK1E, CSNK1G3, CSNK2A1, CSNK2A2, CSNK2B, CSPP1, CSRP1, CSRP3, CST1, CST11, CST2, CST4, CST7, CST8, CST9, CSTA, CSTB, CSTF3, CTBP1, CTBP2, CTCFL, CTDNEP1, CTDP1, CTDSP1, CTDSP2, CTDSPL, CTLA4, CTNNB1, CTNNBIP1, CTNND1, CTNS, CTR9, CTRB1, CTSA, CTSB, CTSC, CTSD, CTSE
CTSG, CTSH, CTSK, CTSL, CTSO, CTSS, CUEDC2, CUL1, CUL2, CUL3, CUL4A, CUL5, CUL7, CUTC, CUX1, CWC22, CX3CL1, CXADR, CXCL11, CXCL16, CXCL5, CXCR2, CXCR4, CXorf38, CYB5A, CYB5R1, CYB5R2, CYB5R3, CYB5R4, CYBA, CYBRD1, CYC1, CYCS, CYFIP1, CYGB, CYLD, CYP19A1, CYP1A1, CYP1B1, CYP2E1, CYP3A4, CYP46A1, CYP4Z1, CYTH1, CYTH2, CYTIP, DAAM1, DACH1, DACT1, DAG1
DAOA, DAP, DAP3, DAPK2, DAPK3, DAXX, DAZ1, DAZ2, DAZ3, DAZ4, DAZAP1, DAZAP2, DAZL, DBI, DBR1, DCAF1, DCAF7, DCAF8, DCANP1, DCBLD2, DCD, DCK, DCLRE1B, DCLRE1C, DCP1A, DCP2, DCPS, DCSTAMP, DCT, DCTN1, DCTN3, DCTN4, DCX, DDAH2, DDB1, DDB2, DDHD2, DDIT3, DDOST, DDX1, DDX19B, DDX20, DDX23, DDX28, DDX39A, DDX39B, DDX3X, DDX3Y, DDX41, DDX42
DDX46, DDX47, DDX50, DDX54, DDX56, DDX6, DEAF1, DECR1, DEDD, DEF6, DEFA1B, DEFB1, DEFB118, DEFB126, DEFB131A, DEFB4A, DEGS1, DEK, DENND4C, DENND6A, DERL1, DERL2, DFFA, DFFB, DGAT2, DGCR2, DGKA, DGKD, DGKH, DGKI, DGKQ, DGKZ, DGUOK, DHCR24, DHCR7, DHFR, DHODH, DHRS2, DHRS4, DHX30, DHX32, DHX36, DHX57, DHX9, DIABLO, DIAPH1, DIAPH2, DICER1, DIDO1, DIO2
DIO3, DIS3, DISC1, DKC1, DKK3, DKKL1, DLG1, DLG3, DLG5, DLGAP5, DLK1, DLL1, DLX5, DMAP1, DMBT1, DMP1, DMPK, DNA2, DNAAF4, DNAH5, DNAJA1, DNAJA2, DNAJA3, DNAJB1, DNAJB11, DNAJB2, DNAJB5, DNAJB6, DNAJB9, DNAJC1, DNAJC14, DNAJC2, DNAJC5, DNAJC6, DNAJC7, DNASE1L1, DNASE1L2, DNASE2, DND1, DNER, DNM1, DNM1L, DNM2, DNMBP, DNMT1, DNMT3A, DNMT3L, DNPH1, DNTTIP2, DOCK8
DPAGT1, DPF2, DPH1, DPH3, DPM1, DPM2, DPM3, DPP10, DPP4, DPP7, DPPA3, DPY30, DPYSL2, DPYSL3, DRAM1, DSC1, DSC3, DSE, DSG1, DSG2, DSP, DST, DTD1, DTL, DTNA, DTNBP1, DTX1, DTX2, DTX3L, DUOX1, DUOX2, DUOXA2, DUS2, DUSP10, DUSP12, DUSP14, DUSP16, DUSP18, DUSP21, DUSP22, DUSP23, DUSP26, DUSP3, DUSP6, DUSP9, DUT, DYM, DYNAP, DYNC1H1, DYNC1I1
DYNC1LI1, DYNC2H1, DYNC2LI1, DYNLL1, DYNLT3, DYNLT4, DYRK1A, DYRK1B, DYRK2, DYRK3, DZIP1, DZIP3, E2F1, E2F4, E2F5, E4F1, EAPP, EBAG9, EBP, EBPL, ECD, ECE1, ECEL1, ECH1, ECPAS, ECSIT, ECT2, EDA, EDC4, EDEM1, EDEM2, EDF1, EDNRB, EEA1, EED, EEF1A1, EEF1D, EEF1E1, EEF1G, EEF2, EFHD2, EFNA1, EFNA4, EFTUD2, EGF, EGFR, EGLN1, EGLN2, EGLN3, EHD1
EHD2, EHD4, EHHADH, EHMT2, EI24, EID1, EID2, EID3, EIF1AX, EIF2AK2, EIF2AK3, EIF2S1, EIF2S3, EIF3B, EIF3E, EIF3F, EIF3G, EIF3K, EIF4A1, EIF4A3, EIF4E, EIF4EBP1, EIF4EBP3, EIF4ENIF1, EIF4G1, EIF5A, EIF5B, EIF6, ELAC2, ELANE, ELAVL1, ELAVL2, ELAVL4, ELF1, ELF3, ELF4, ELK1, ELK3, ELOVL4, ELOVL5, ELP1, ELP2, ELP3, ELP4, ELP5, EMC2, EMC8, EMD, EMID1, EMSY
EMX1, ENAH, ENC1, ENDOG, ENO1, ENO3, ENOX2, ENPEP, ENPP2, ENPP3, ENPP7, ENTPD1, ENTPD4, ENTPD6, EP300, EPB41, EPB41L1, EPB41L2, EPB41L3, EPB41L4A, EPCAM, EPHA1, EPHA10, EPHA3, EPHA7, EPHB6, EPHX1, EPHX2, EPM2A, EPN1, EPN2, EPN3, EPOR, EPPIN, EPPK1, EPRS1, EPS15, EPS15L1, EPS8, ERAL1, ERAP1, ERAP2, ERBB2, ERBB3, ERBB4, ERBIN, ERC1, ERCC2, ERCC3, ERCC4
ERCC6L2, EREG, ERF, ERG, ERGIC1, ERGIC2, ERGIC3, ERI1, ERLIN1, ERMAP, ERN1, ERN2, ERO1A, ERP29, ESF1, ESM1, ESPL1, ESR1, ESR2, ESX1, ESYT1, ESYT2, ETF1, ETHE1, ETS1, ETV2, EVA1A, EVI5, EVPL, EWSR1, EXO5, EXOC2, EXOC5, EXOC8, EXOSC1, EXOSC10, EXOSC2, EXOSC3, EXOSC4, EXOSC5, EXOSC6, EXOSC7, EXOSC8, EXOSC9, EXT1, EXT2, EXTL3, EYA1, EYA2, EYA3
EYA4, EZR, F13A1, F13B, F2R, F2RL1, F2RL2, F3, F5, F8A3, F9, FAAH, FAAP24, FABP1, FABP4, FABP5, FADD, FADS1, FAF1, FAF2, FAH, FAHD1, FAIM2, FAM110C, FAM111A, FAM120A, FAM3B, FAM3D, FAM53C, FAM72A, FAM9B, FAM9C, FANCA, FANCC, FANCD2, FANCE, FANCF, FANCG, FANCI, FANCL, FAP, FARSB, FAS, FASLG, FASN, FASTK, FAT1, FBH1, FBLIM1, FBXL3
FBXL4, FBXL6, FBXO28, FBXO3, FBXO32, FBXO38, FBXO4, FBXO5, FBXO7, FBXW11, FBXW2, FBXW7, FBXW8, FCAMR, FCAR, FCER2, FCGR2C, FCGR3A, FCGRT, FCHO2, FCMR, FCRL2, FCRL5, FCRLA, FCRLB, FDFT1, FDPS, FECH, FEM1B, FEN1, FER, FERMT2, FES, FGB, FGD1, FGD5, FGF1, FGF13, FGF2, FGF8, FGFBP1, FGFBP2, FGFR1, FGFR2, FGFR3, FGFR4, FGFRL1, FGG, FGL1, FH
FHIT, FHL1, FHL2, FHL3, FHL5, FIBP, FILIP1L, FIS1, FIZ1, FKBP1A, FKBP2, FKBP3, FKBP4, FKBP5, FKBP8, FKRP, FKTN, FLCN, FLG, FLII, FLNA, FLNB, FLOT1, FLRT3, FLT1, FLT3, FLT3LG, FLT4, FMC1, FMN1, FMN2, FMNL2, FMR1, FN1, FNBP1, FNBP1L, FNBP4, FNDC4, FNDC5, FNTA, FNTB, FOLH1, FOLR1, FOLR2, FOS, FOSL2, FOXA2, FOXJ2, FOXK1, FOXM1
FOXO1, FOXO3, FOXO4, FOXP1, FPGS, FPR1, FRAT1, FRAT2, FRK, FSD1, FSTL3, FTCD, FTMT, FTSJ3, FUBP1, FUCA2, FURIN, FUS, FUT1, FUT10, FUT2, FUT3, FUT4, FUT5, FUT6, FUT7, FXN, FXR1, FXR2, FXYD2, FXYD3, FYCO1, FYN, FZD3, FZD4, FZD5, FZD6, FZD7, FZD9, FZR1, G2E3, G3BP1, G3BP2, G6PC1, G6PC2, G6PC3, G6PD, GABARAP, GABBR1, GABPA
GABRA1, GABRB3, GABRG2, GAD1, GADD45GIP1, GAK, GAL, GAL3ST1, GAL3ST3, GALNT1, GALNT2, GALNT3, GALNT4, GAN, GANAB, GAPDH, GAR1, GARS1, GAS1, GAS2L1, GATAD2A, GATM, GBA1, GBF1, GBP1, GBP2, GBP4, GC, GCAT, GCC1, GCC2, GCFC2, GCH1, GCHFR, GCK, GCKR, GCNT1, GCNT2, GCSH, GDAP1, GDF15, GDF5, GDI2, GDPD2, GEMIN2, GEMIN4, GEMIN5, GEMIN6, GEMIN7, GEMIN8
GET1, GET3, GFER, GFRA1, GGA1, GGA3, GGCX, GGH, GGN, GGT1, GHR, GHRHR, GHRL, GIGYF2, GIMAP1, GIMAP2, GIMAP4, GIMAP5, GIMAP7, GIT2, GJA1, GJB1, GJC1, GK, GK2, GLA, GLB1, GLCCI1, GLE1, GLG1, GLI1, GLI2, GLI3, GLIS2, GLRX2, GLS, GLS2, GLUD1, GLYCTK, GM2A, GMEB1, GMEB2, GMNN, GNAI1, GNAI2, GNAQ, GNAT2, GNAZ, GNL1, GNPTG
GOLGA1, GOLGA2, GOLGA3, GOLGA4, GOLGA5, GOLGA7, GOLGB1, GOLIM4, GOLM1, GOLPH3, GOPC, GORAB, GORASP2, GOSR1, GOSR2, GOT1, GOT2, GP2, GP5, GPAA1, GPAM, GPAT3, GPBAR1, GPBP1, GPC1, GPC3, GPD1, GPER1, GPHN, GPI, GPM6B, GPN1, GPNMB, GPR137B, GPR143, GPR15, GPR37, GPRASP3, GPRC5C, GPS1, GPSM2, GPT, GPT2, GPX1, GPX2, GPX4, GRAMD2B, GRAP2, GRB10, GRB14
GRB2, GRIA1, GRIA2, GRIA3, GRID2, GRIK1, GRIK5, GRIN1, GRIN2A, GRIN2B, GRIP1, GRIPAP1, GRK4, GRK5, GRM1, GRM5, GRN, GRSF1, GRWD1, GSDMC, GSK3B, GSN, GSPT1, GSR, GSTA1, GSTA4, GSTK1, GSTO1, GSTP1, GSTT1, GTF2I, GTF2IRD1, GTF2IRD2B, GTF3A, GTF3C2, GUCY2C, GUK1, GUSB, GYS1, GZF1, GZMA, GZMB, GZMH, H1-0, H1-10, H1-2, H1-6, H1-8, H2BC21, H6PD
HABP4, HACD2, HACD3, HACE1, HADH, HADHA, HADHB, HAGH, HAND1, HAO2, HAP1, HARBI1, HARS1, HARS2, HASPIN, HAT1, HAVCR1, HAX1, HBE1, HBEGF, HCFC1, HCFC1R1, HCFC2, HCK, HCLS1, HDAC1, HDAC10, HDAC2, HDAC3, HDAC4, HDAC5, HDAC6, HDAC7, HDAC8, HDAC9, HDGF, HDLBP, HEBP2, HECW1, HEPACAM, HEPACAM2, HEPH, HEPN1, HERC1, HERC2, HERC3, HERC5, HERPUD1, HEXB, HEXIM1
HEXIM2, HFE, HGF, HGS, HGSNAT, HHATL, HHEX, HID1, HIF1A, HIF1AN, HIF3A, HIKESHI, HILPDA, HINFP, HINT1, HINT3, HIP1, HIPK1, HIPK2, HIPK3, HIRIP3, HIVEP1, HIVEP3, HK1, HK3, HLA-A, HLA-B, HLA-DMA, HLA-DMB, HLA-DOA, HLA-DOB, HLA-DPA1, HLA-DPB1, HLA-DQA1, HLA-DQA2, HLA-DQB1, HLA-DQB2, HLA-DRA, HLA-DRB1, HLA-DRB5, HLA-G, HLCS, HLTF, HMBOX1, HMBS, HMGA1, HMGB1, HMGB2, HMGCL, HMGCR
HMGN1, HMGN2, HMMR, HMOX1, HMOX2, HNRNPA0, HNRNPA1, HNRNPA2B1, HNRNPA3, HNRNPAB, HNRNPC, HNRNPD, HNRNPDL, HNRNPF, HNRNPH1, HNRNPH2, HNRNPH3, HNRNPK, HNRNPL, HNRNPM, HNRNPR, HNRNPU, HNRNPUL1, HOMER1, HOMER2, HOMER3, HOOK3, HOXA10, HOXA9, HOXB4, HOXB6, HPCA, HPN, HPSE, HRAS, HRC, HRK, HS3ST1, HS3ST2, HS3ST3A1, HS3ST3B1, HS3ST4, HSCB, HSD11B1, HSD11B2, HSD17B10, HSD17B12, HSD17B2, HSD17B4, HSD17B7
HSD3B1, HSD3B2, HSD3B7, HSF1, HSF2, HSFY2, HSH2D, HSP90AA1, HSP90AB1, HSP90B1, HSPA1A, HSPA1B, HSPA1L, HSPA2, HSPA4, HSPA5, HSPA8, HSPA9, HSPB1, HSPB2, HSPB3, HSPB6, HSPB7, HSPB8, HSPB9, HSPD1, HSPE1, HSPH1, HTATIP2, HTR3A, HTR3B, HTR4, HTRA1, HTRA2, HTT, HUS1, HUWE1, HYAL1, HYAL2, HYOU1, HYPK, IAPP, IARS1, IBTK, ICA1, ICAM1, ICAM3, ICAM4, ICE2, ICMT
ID1, ID3, ID4, IDE, IDH1, IDH3A, IDUA, IER3, IER3IP1, IFFO1, IFI16, IFI30, IFI35, IFIT1, IFIT2, IFIT3, IFITM3, IFNAR2, IFNL4, IFRD1, IFT57, IGBP1, IGF1, IGF2BP1, IGF2BP3, IGF2R, IGFBP3, IGFBP5, IGFBP7, IGHMBP2, IGLL1, IGSF1, IKBIP, IKBKB, IKBKE, IKBKG, IKZF1, IKZF3, IL13RA1, IL15, IL15RA, IL16, IL17RB, IL17RD, IL17RE, IL18, IL1A, IL1B, IL1R1, IL1R2
IL1RAP, IL1RAPL1, IL1RL1, IL1RN, IL2RA, IL33, IL36G, IL37, IL4R, IL5, IL5RA, IL6R, IL6ST, IL7R, IL9R, ILDR1, ILF2, ILF3, ILK, ILKAP, IMP4, IMPDH1, IMPDH2, IMUP, INCENP, INF2, INHA, INMT, INO80B, INPP5B, INPP5E, INPP5J, INPP5K, INSIG2, INSR, INTS11, INTS5, IP6K1, IP6K2, IP6K3, IPMK, IPO11, IPO13, IPO4, IPO5, IPO7, IPP, IQGAP1, IQSEC1, IRAG1
IRAG2, IRAK1, IRAK1BP1, IRF1, IRF2BP1, IRF2BP2, IRF3, IRF4, IRF5, IRF6, IRF7, IRF8, IRF9, IRS2, ISCU, ISG15, ISL1, ISOC2, ITCH, ITFG1, ITGA1, ITGA11, ITGA2, ITGA3, ITGA7, ITGAL, ITGAV, ITGB1, ITGB1BP1, ITGB1BP2, ITGB2, ITGB3BP, ITGB5, ITK, ITM2A, ITM2B, ITM2C, ITPKB, ITPKC, ITPR1, ITPR2, ITPR3, ITPRID2, ITPRIP, ITSN1, ITSN2, IVNS1ABP, IWS1, IYD, JADE1
JAG1, JAK2, JAKMIP1, JAM3, JARID2, JCHAIN, JKAMP, JMY, JPH1, JPH2, JPH3, JPT1, JPT2, JSRP1, JTB, JUN, JUP, KALRN, KANK1, KANK2, KARS1, KAT14, KAT5, KAT6B, KAT7, KATNB1, KAZN, KBTBD8, KCNA2, KCNE2, KCNE3, KCNE5, KCNG3, KCNG4, KCNH1, KCNH2, KCNIP3, KCNIP4, KCNJ11, KCNJ12, KCNJ16, KCNJ2, KCNJ5, KCNJ8, KCNK1, KCNK6, KCNMB2, KCNN2, KCNN3, KCNQ2
KCNV1, KCNV2, KCTD5, KDELR1, KDELR2, KDM1A, KDM3B, KDM5C, KDR, KDSR, KEAP1, KHDRBS1, KHSRP, KIAA0319, KIF13A, KIF14, KIF17, KIF18A, KIF18B, KIF1B, KIF1C, KIF20A, KIF20B, KIF21A, KIF22, KIF23, KIF2A, KIF2B, KIF2C, KIF3B, KIF3C, KIF4A, KIF5A, KIFAP3, KIFC2, KIFC3, KIN, KIRREL2, KIRREL3, KIT, KITLG, KL, KLC1, KLC2, KLF10, KLF13, KLF4, KLF6, KLHDC3, KLHL20
KLHL31, KLK10, KLK11, KLK4, KLK6, KLK7, KLK8, KLK9, KMO, KNSTRN, KNTC1, KPNA1, KPNA2, KPNA3, KPNA4, KPNA5, KPNA6, KPNB1, KPTN, KRI1, KRR1, KRT10, KRT12, KRT13, KRT14, KRT17, KRT18, KRT23, KRT32, KRT33B, KRT5, KRT8, KTN1, KYAT1, L1CAM, L3MBTL2, LACTB, LALBA, LAMA1, LAMA2, LAMA5, LAMC2, LAMP1, LAMP2, LAMP3, LAMP5, LAMTOR3, LAMTOR5, LANCL1, LANCL2
LAPTM4B, LAPTM5, LARGE1, LARP1, LARP4, LARP4B, LARP6, LARS1, LAT, LATS2, LBH, LBR, LCLAT1, LCP1, LCT, LDHA, LDHC, LDLR, LDLRAP1, LECT2, LEMD2, LEMD3, LEO1, LEPR, LETM1, LETMD1, LFNG, LGALS1, LGALS12, LGALS2, LGALS3, LGALS7B, LGALS8, LGALS9, LGMN, LGR5, LHB, LHPP, LIFR, LIG3, LIG4, LILRA5, LIMA1, LIMCH1, LIMD1, LIMK1, LIMK2, LIMS1, LIMS2, LIN28A
LIN28B, LIPE, LMAN1, LMAN2, LMAN2L, LMLN, LMNA, LMNB1, LMNB2, LMNTD1, LMO1, LMO2, LMO4, LMO7, LMTK2, LNPEP, LONP1, LORICRIN, LOX, LOXL1, LOXL2, LOXL4, LPCAT1, LPCAT4, LPGAT1, LPP, LPXN, LRBA, LRCH4, LRIG2, LRP1, LRP2, LRP6, LRPAP1, LRPPRC, LRRC10, LRRC26, LRRC4, LRRFIP1, LRRK2, LRSAM1, LSG1, LSM1, LSM2, LSM3, LSM4, LSM5, LSM6, LSM7, LSS
LST1, LTA, LTA4H, LTB, LTC4S, LTF, LTK, LUC7L2, LUZP1, LY6G6D, LY6K, LYN, LYPLA1, LYRM4, LYST, M6PR, MAB21L2, MACC1, MACF1, MACROD1, MAD1L1, MAD2L1, MAD2L1BP, MAD2L2, MADD, MAEA, MAEL, MAF, MAF1, MAGEA1, MAGEA11, MAGEA4, MAGEC1, MAGEC2, MAGED1, MAGED2, MAGOH, MAK, MAK16, MAL, MAL2, MALT1, MAN1A1, MAN1A2, MAN1B1, MAN1C1, MAN2C1, MANBA, MANEA, MANF
MAOA, MAOB, MAP1A, MAP1B, MAP1S, MAP2, MAP2K1, MAP2K2, MAP2K3, MAP2K4, MAP2K5, MAP2K6, MAP2K7, MAP3K12, MAP3K14, MAP3K2, MAP3K5, MAP3K7, MAP4, MAP4K2, MAP7, MAPK1, MAPK10, MAPK11, MAPK12, MAPK14, MAPK3, MAPK6, MAPK7, MAPK8, MAPK8IP1, MAPK9, MAPKAP1, MAPKAPK2, MAPKAPK3, MAPKAPK5, MAPRE2, MAPRE3, MAPT, MARCHF1, MARCHF2, MARCHF4, MARCHF5, MARCHF8, MARCHF9, MARF1, MARK2, MARS1, MARVELD2, MAST2
MASTL, MATK, MATR3, MAVS, MAX, MAZ, MBD2, MBD3, MBIP, MBNL1, MBNL2, MBNL3, MBP, MBTPS1, MBTPS2, MC3R, MCAM, MCAT, MCC, MCCD1, MCF2L, MCFD2, MCL1, MCM10, MCM3, MCM3AP, MCM5, MCOLN1, MCOLN3, MDC1, MDFI, MDFIC, MDH1, MDH2, MDK, MDM1, MDM2, MDM4, ME3, MECR, MED10, MED15, MED22, MED28, MED29, MED8, MEF2D, MEFV, MEIG1, MELK